Tyrosine Metabolism
Source: PathBank, through Pathway Commons. Organism: Homo sapiens.
The pairs below are inferred automatically from reactions and complexes. Any citations are for those, not for the pair itself.

Binary relations derived from the pathway's reactions:
- Each of ADH1A, HAAO catalyses a step that precedes the step catalysed by COMT.
- ALDH3A1 catalyses a step that precedes the step catalysed by COMT [PMID 1847521, 2071588, 11306106].
- AOC1 catalyses a step that precedes the step catalysed by ALDH3A1 [PMID 2071588, 8920635, 9653080, 10344773, 11306106, 12072962 and 1 more].
- COMT catalyses a step that precedes the step catalysed by MAOA [PMID 1847521, 3996536, 4398930, 7057187, 8515683, 8920635 and 8 more].
- DBH catalyses a step that precedes the step catalysed by COMT [PMID 567644, 14416204, 17880176]; MAOA [PMID 567644, 8920635, 9653080, 11812236, 14416204, 15035803]; PNMT [PMID 567644, 11900856, 13863458, 14416204].
- DCT catalyses a step that precedes the step catalysed by TYR [PMID 11171088].
- DDC catalyses a step that precedes the step catalysed by AOC1; DBH [PMID 567644, 4091266, 14416204]; MAOA [PMID 1540578, 2590185, 2764901, 4091266, 6408492, 8211186 and 3 more].
- GOT1 catalyses a step that precedes the step catalysed by TAT [PMID 6128088, 7460273, 7999802, 27827456].
- GSTZ1 catalyses a step that precedes the step catalysed by FAH [PMID 1998338, 2195095, 5027618, 8364576, 9396740, 10373324 and 5 more].
- HGD catalyses a step that precedes the step catalysed by GSTZ1 [PMID 8782815, 9396740, 10373324, 10876237, 11327815, 12852784 and 4 more].
- HPD catalyses a step that precedes the step catalysed by HGD [PMID 3037254, 5487549, 8782815, 9728330, 10876237, 10942115 and 8 more].
- MAOA catalyses a step that precedes the step catalysed by ADH1A [PMID 3466164, 8920635, 9653080, 15035803]; ALDH3A1 [PMID 2071588, 3753983, 4156831, 6422947, 8255365, 8920635 and 9 more].
- PNMT catalyses a step that precedes the step catalysed by COMT [PMID 11900856, 13863458, 17880176]; MAOA [PMID 8920635, 9653080, 15035803].
- TAT catalyses a step that precedes the step catalysed by DDC, MIF; GOT1 [PMID 6128088, 7460273, 7999802, 27827456]; HPD [PMID 3037254, 5487549, 6128088, 7999802, 9728330, 10942115 and 7 more].
- TYR catalyses a step that precedes the step catalysed by DBH.
- Each of 3,4-dihydroxyphenylethyleneglycol, 3,4-dihydroxymandelic acid, (3,4-dihydroxyphenyl)acetic acid is consumed under control of COMT [PMID 11160877].
- Each of Thuringione, N(2)-[4-(indol-3-yl)butanoyl]-L-glutamine, 3-Methoxytyramine is consumed under control of MAOA.
- 5,6,7,8-tetrahydrobiopterin is consumed under control of DDC.
- Each of water, 4-fumarylacetoacetic acid is consumed under control of FAH.
- dioxygen is consumed under control of DBH, HGD, HPD.
- S-adenosyl-L-methionine is consumed under control of PNMT.
- tyramine is consumed under control of AOC1, TYR; MAOA [PMID 10647887, 21405131].
- L-dopa is consumed under control of DDC; TYR [PMID 5294951, 23053666].
- L-dopachrome is consumed under control of DCT, TYR.
- 4-hydroxyphenylpyruvic acid is consumed under control of HPD, MIF, TAT.
- L-glutamic acid is consumed under control of TAT.
- L-aspartic acid is consumed under control of GOT1.
- L-tyrosine is consumed under control of DDC; TAT [PMID 1973834].
- dopamine is consumed under control of COMT [PMID 11160877]; DBH; MAOA [PMID 26721607].
- (R)-noradrenaline is consumed under control of COMT [PMID 11160877]; MAOA [PMID 10647887, 18361446, 21405131]; PNMT.
- 5,6-dihydroxyindole-2-carboxylic acid is consumed under control of TYR.
- 5,6-dihydroxyindole is consumed under control of TYR [PMID 1429711, 3089298, 7813420, 9758418, 16965273, 17083485 and 2 more].
- 3,4-dihydroxymandelaldehyde is consumed under control of ADH1A [PMID 3466164]; ALDH3A1 [PMID 10424772, 12616643].
- 3-methoxy-4-hydroxyphenylglycolaldehyde is consumed under control of ALDH3A1.
- 3,4-dihydroxyphenylacetaldehyde is consumed under control of HAAO.
- (4-hydroxy-3-methoxyphenyl)acetaldehyde is consumed under control of ALDH3A1 [PMID 6422947, 9732974].
- guaiacol is consumed under control of COMT.
- (R)-adrenaline is consumed under control of COMT [PMID 10064789, 11160877]; MAOA.
- L-ascorbic acid is consumed under control of DBH.
- 2-oxoglutaric acid is consumed under control of GOT1, TAT.
- homogentisic acid is consumed under control of HGD.
- 4-maleylacetoacetic acid is consumed under control of GSTZ1.
- 3,4-dihydroxyphenylethyleneglycol is used to produce Vanylglycol, catechol.
- Each of Thuringione, N(2)-[4-(indol-3-yl)butanoyl]-L-glutamine is used to produce 3-methoxy-4-hydroxyphenylglycolaldehyde, ammonia, hydrogen peroxide.
- 5,6,7,8-tetrahydrobiopterin is used to produce 4a-hydroxytetrahydrobiopterin [PMID 2575455, 8101641, 8889590, 9450897, 9642259, 9920892 and 5 more]; dopamine.
- Each of water, 4-fumarylacetoacetic acid is used to produce acetoacetic acid, fumaric acid.
- dioxygen is used to produce (R)-noradrenaline, 4-maleylacetoacetic acid, carbon dioxide, dehydroascorbic acid, homogentisic acid, water.
- S-adenosyl-L-methionine is used to produce S-adenosyl-L-homocysteine [PMID 1528988, 1594447, 1847521, 1965190, 2001229, 2403362 and 29 more]; (R)-adrenaline.
- tyramine is used to produce (4-hydroxy-3-methoxyphenyl)acetaldehyde, L-dopa, dopamine; ammonia, hydrogen peroxide [PMID 4016087, 17400359, 19588076].
- L-dopa is used to produce 4a-hydroxytetrahydrobiopterin, dopamine; L-dopaquinone [PMID 5294951, 10903891].
- L-dopachrome is used to produce 5,6-dihydroxyindole, 5,6-dihydroxyindole-2-carboxylic acid.
- 4-hydroxyphenylpyruvic acid is used to produce 2-hydroxy-3-(4-hydroxyphenyl)prop-2-enoic acid, 2-oxoglutaric acid, L-tyrosine, carbon dioxide, homogentisic acid.
- L-glutamic acid is used to produce 2-oxoglutaric acid, L-tyrosine.
- L-dopaquinone is used to produce leucodopachrome [PMID 5294951, 16743827, 18435614, 18920770].
- L-aspartic acid is used to produce L-glutamic acid, oxaloacetic acid.
- L-tyrosine is used to produce 4-hydroxyphenylpyruvic acid, L-glutamic acid, tyramine.
- dopamine is used to produce (R)-noradrenaline, 3,4-dihydroxyphenylacetaldehyde, 3-Methoxytyramine, ammonia, catechol, dehydroascorbic acid, hydrogen peroxide, water.
- (R)-noradrenaline is used to produce (R)-adrenaline, 3,4-dihydroxymandelaldehyde, S-adenosyl-L-homocysteine, Thuringione, ammonia, catechol, hydrogen peroxide.
- Each of 5,6-dihydroxyindole-2-carboxylic acid, indole-5,6-quinone is used to produce Melanin.
- 5,6-dihydroxyindole is used to produce indole-5,6-quinone.
- 3,4-dihydroxymandelic acid is used to produce Vanillylmandelic acid, catechol.
- 3,4-dihydroxymandelaldehyde is used to produce 3,4-dihydroxyphenylethyleneglycol [PMID 3466164]; 3,4-dihydroxymandelic acid [PMID 3466164, 10424772, 11790142, 11958479, 12604221, 12616643].
- 3-methoxy-4-hydroxyphenylglycolaldehyde is used to produce Vanillylmandelic acid.
- 3,4-dihydroxyphenylacetaldehyde is used to produce (3,4-dihydroxyphenyl)acetic acid.
- (4-hydroxy-3-methoxyphenyl)acetaldehyde is used to produce 4-hydroxyphenylacetic acid; homovanillic acid [PMID 1898068, 6422947, 9732974, 17379813, 18621017].
- guaiacol is used to produce 3-Methoxytyramine, N(2)-[4-(indol-3-yl)butanoyl]-L-glutamine, Thuringione, Vanillylmandelic acid, Vanylglycol, catechol, homovanillic acid.
- (R)-adrenaline is used to produce 3,4-dihydroxymandelaldehyde, N(2)-[4-(indol-3-yl)butanoyl]-L-glutamine, catechol, hydrogen peroxide, methylamine.
- L-ascorbic acid is used to produce (R)-noradrenaline, dehydroascorbic acid, water.
- 2-oxoglutaric acid is used to produce 4-hydroxyphenylpyruvic acid, L-glutamic acid, oxaloacetic acid.
- (3,4-dihydroxyphenyl)acetic acid is used to produce catechol, homovanillic acid.
- homogentisic acid is used to produce 4-maleylacetoacetic acid.
- 4-maleylacetoacetic acid is used to produce 4-fumarylacetoacetic acid.
- leucodopachrome is used to produce L-dopachrome.
- 3-Methoxytyramine is used to produce (4-hydroxy-3-methoxyphenyl)acetaldehyde, ammonia, hydrogen peroxide.
- ADH1A controls production of 3,4-dihydroxyphenylethyleneglycol [PMID 3466164].
- ALDH3A1 controls production of 4-hydroxyphenylacetic acid, Vanillylmandelic acid; 3,4-dihydroxymandelic acid [PMID 10424772, 12616643]; homovanillic acid [PMID 6422947, 9732974].
- AOC1 controls production of ammonia [PMID 19764817]; hydrogen peroxide [PMID 2051998, 3111885, 7040832, 8144586, 8920635, 9119395 and 11 more]; (4-hydroxy-3-methoxyphenyl)acetaldehyde.
- COMT controls production of 3-Methoxytyramine, N(2)-[4-(indol-3-yl)butanoyl]-L-glutamine, Thuringione, Vanillylmandelic acid, Vanylglycol, catechol; homovanillic acid [PMID 1847521, 13416264].
- DBH controls production of (R)-noradrenaline, dehydroascorbic acid, water.
- DCT controls production of 5,6-dihydroxyindole-2-carboxylic acid.
- DDC controls production of 4a-hydroxytetrahydrobiopterin, dopamine, tyramine.
- FAH controls production of acetoacetic acid, fumaric acid.
- GOT1 controls production of L-glutamic acid, oxaloacetic acid.
- GSTZ1 controls production of 4-fumarylacetoacetic acid.
- HAAO controls production of (3,4-dihydroxyphenyl)acetic acid.
- HGD controls production of 4-maleylacetoacetic acid.
- HPD controls production of carbon dioxide, homogentisic acid.
- MAOA controls production of ammonia [PMID 4398930, 6408492, 8211186, 8515683]; hydrogen peroxide [PMID 2764901, 3996536, 4156831, 4398930, 6408492, 8211186 and 12 more]; methylamine; 3,4-dihydroxymandelaldehyde [PMID 8211186, 8920635, 9653080, 15035803]; 3-methoxy-4-hydroxyphenylglycolaldehyde [PMID 3996536, 8920635, 9653080, 15035803]; 3,4-dihydroxyphenylacetaldehyde [PMID 8920635, 9653080, 11812236, 15035803]; (4-hydroxy-3-methoxyphenyl)acetaldehyde [PMID 10867119].
- MIF controls production of 2-hydroxy-3-(4-hydroxyphenyl)prop-2-enoic acid.
- PNMT controls production of (R)-adrenaline, S-adenosyl-L-homocysteine.
- TAT controls production of 2-oxoglutaric acid, 4-hydroxyphenylpyruvic acid, L-glutamic acid; L-tyrosine [PMID 1973834].
- TYR controls production of L-dopa [PMID 5294951]; L-dopaquinone [PMID 4853153, 5294951, 6766744, 9770375, 11812790, 12028586 and 4 more]; 5,6-dihydroxyindole, Melanin, dopamine, indole-5,6-quinone.
- Each of 3,4-dihydroxyphenylethyleneglycol, (R)-noradrenaline, 3,4-dihydroxymandelic acid reacts with guaiacol.
- 5,6,7,8-tetrahydrobiopterin reacts with L-dopa.
- water reacts with 4-fumarylacetoacetic acid.
- dioxygen reacts with 4-hydroxyphenylpyruvic acid, L-ascorbic acid, dopamine, homogentisic acid.
- S-adenosyl-L-methionine reacts with (R)-noradrenaline.
- 4-hydroxyphenylpyruvic acid reacts with L-glutamic acid.
- Each of L-aspartic acid, L-tyrosine reacts with 2-oxoglutaric acid.
- dopamine reacts with L-ascorbic acid, guaiacol.
- guaiacol reacts with (3,4-dihydroxyphenyl)acetic acid, (R)-adrenaline.

Genes (18): ADH1A, ALDH3A1, AOC1, COMT, DBH, DCT, DDC, FAH, GOT1, GSTZ1, HAAO, HGD, HPD, MAOA, MIF, PNMT, TAT, TYR
Small molecules (52): (3,4-dihydroxyphenyl)acetic acid; (4-hydroxy-3-methoxyphenyl)acetaldehyde; (R)-adrenaline; (R)-noradrenaline; 2-hydroxy-3-(4-hydroxyphenyl)prop-2-enoic acid; 2-oxoglutaric acid; 3,4-dihydroxymandelaldehyde; 3,4-dihydroxymandelic acid; 3,4-dihydroxyphenylacetaldehyde; 3,4-dihydroxyphenylethyleneglycol; 3-Methoxytyramine; 3-methoxy-4-hydroxyphenylglycolaldehyde; 4-fumarylacetoacetic acid; 4-hydroxyphenylacetic acid; 4-hydroxyphenylpyruvic acid; 4-maleylacetoacetic acid; 4a-hydroxytetrahydrobiopterin; 5,6,7,8-tetrahydrobiopterin; 5,6-dihydroxyindole; 5,6-dihydroxyindole-2-carboxylic acid; L-ascorbic acid; L-aspartic acid; L-dopa; L-dopachrome; L-dopaquinone; L-glutamic acid; L-tyrosine; Melanin; N(2)-[4-(indol-3-yl)butanoyl]-L-glutamine; S-adenosyl-L-homocysteine; S-adenosyl-L-methionine; Thuringione; Vanillylmandelic acid; Vanylglycol; acetoacetic acid; ammonia; carbon dioxide; catechol; dehydroascorbic acid; dioxygen; dopamine; fumaric acid; guaiacol; homogentisic acid; homovanillic acid; hydrogen peroxide; indole-5,6-quinone; leucodopachrome; methylamine; oxaloacetic acid; tyramine; water